A compound

Properties
  Formula: C18H18O2
  Exact mass: 266.1307
  Mol weight: 266.3343

This compound is (R)-Indenestrol B.
KEGG compound C14548

Cross-references
  CAS: 115217-05-5
  PubChem: 17395548
  ChEBI: 34013
  NIKKAJI: J453.992C
